MNXR197570: n-alkanal:NAD(P)+ 2-oxidoreductase

Reaction: (E)-hex-2-enal (MNXM1369480) + H(+) (MNXM1) + NADPH (MNXM738702) = NADP(+) (MNXM5) + hexanal (MNXM8718)
Mass and charge balanced.
Compounds:
- (E)-hex-2-enal (MNXM1369480; chebi:28913), C6H10O, charge 0, SMILES CCC/C=C/C=O
- H(+) (MNXM1; mnx:PROTON), H, charge 1, SMILES [H+]
- NADPH (MNXM738702; chebi:57783), C21H26N7O17P3, charge -4, SMILES NC(=O)C1=CN([C@@H]2O[C@H](COP(=O)([O-])OP(=O)([O-])OC[C@H]3O[C@@H](N4C=NC5=C4N=CN=C5N)[C@H](OP(=O)([O-])[O-])[C@@H]3O)[C@@H](O)[C@H]2O)C=CC1
- NADP(+) (MNXM5; chebi:58349), C21H25N7O17P3, charge -3, SMILES NC(=O)C1=CC=C[N+]([C@@H]2O[C@H](COP(=O)([O-])OP(=O)([O-])OC[C@H]3O[C@@H](N4C=NC5=C4N=CN=C5N)[C@H](OP(=O)([O-])[O-])[C@@H]3O)[C@@H](O)[C@H]2O)=C1
- hexanal (MNXM8718; chebi:88528), C6H12O, charge 0, SMILES CCCCCC=O
EC numbers: 1.3.1.74 (2-alkenal reductase [NAD(P)(+)])

The same reaction in each source database:
- Rhea 50776: hexanal + NADP(+) = (E)-hex-2-enal + NADPH + H(+)
- ModelSEED rxn37089 (n-alkanal:NAD(P)+ 2-oxidoreductase; 2-alkenal reductase; NAD(P)H-dependent alkenal/one oxidoreductase; NADPH:2-alkenal alpha,beta-hydrogenase; RXN-11696.c.metaexp.HEXANAL_NADP_NADPH_TRANS-2-HEXENAL): NADP + hexanal = NADPH + H+ + Leaf aldehyde
